Organism: Agrobacterium fabrum (strain C58 / ATCC 33970) (Agrobacterium tumefaciens (strain C58))

Sub-pathway: lipid IV(A) from (3R)-3-hydroxytetradecanoyl-[acyl-carrier-protein] and UDP-N-acetyl-alpha-D-glucosamine
Step 1 of 6: Acyl-[acyl-carrier-protein]--UDP-N-acetylglucosamine O-acyltransferase, gene lpxA (Atu1384), UniProt Q8UFL3, EC 2.3.1.129
  a (3R)-hydroxyacyl-[ACP] + UDP-N-acetyl-alpha-D-glucosamine = a UDP-3-O-[(3R)-3-hydroxyacyl]-N-acetyl-alpha-D-glucosamine + holo-[ACP] [RHEA:67812]
  Location: Cytoplasm
  Evidence for the pathway: by sequence model
Step 6 of 6: Tetraacyldisaccharide 4'-kinase, gene lpxK (Atu0697), UniProt Q8UHI5, EC 2.7.1.130
  a lipid A disaccharide + ATP = a lipid IVA + ADP + H(+) [RHEA:67840]
  Evidence for the pathway: by sequence model

Pathway: lipid IV(A) biosynthesis (glycolipid biosynthesis) in Agrobacterium fabrum (strain C58 / ATCC 33970) (Agrobacterium tumefaciens (strain C58)).
